iLJ478: Glutamate Metabolism
Organism: Thermotoga maritima MSB8
3 reactions and 6 genes.

reaction | equation | compartment | EC | gene rule | PMID
Aspartate transaminase | 2-Oxoglutarate + L-Aspartate ⇌ L-Glutamate + Oxaloacetate | cytosol | 2.6.1.1 | TM1698 or TM1255 | -
Glutamine synthetase | ATP + L-Glutamate + Ammonium → ADP + L-Glutamine + H+ + Phosphate | cytosol | 6.3.1.2 | TM0943 | -
Glutamate synthase (NADPH) | 2-Oxoglutarate + L-Glutamine + H+ + Nicotinamide adenine dinucleotide phosphate - reduced → 2 L-Glutamate + Nicotinamide adenine dinucleotide phosphate | cytosol | 1.4.1.13 | TM0397 and (TM1217 or TM1640) | -

Genes: TM0943, TM0397, TM1217, TM1640, TM1698, TM1255